Reaction: NADH + a (2E)-4-methylpent-2-enoyl-[acp] + H(+) = a 5-methylhexanoyl-[acp] + NAD(+)
Mass and charge balanced.
Compounds:
- NADH (MNXM10; chebi:57945), C21H27N7O14P2, charge -2, SMILES NC(=O)C1=CN([C@@H]2O[C@H](COP(=O)([O-])OP(=O)([O-])OC[C@H]3O[C@@H](N4C=NC5=C4N=CN=C5N)[C@H](O)[C@@H]3O)[C@@H](O)[C@H]2O)C=CC1
- a (2E)-4-methylpent-2-enoyl-[acp] (MNXM1133897; metacycM:4-Methylpent-2-enoyl-ACP), C20H33N3O9PS*2, charge -1, SMILES [*]N[C@@H](COP(=O)([O-])OCC(C)(C)[C@@H](O)C(=O)NCCC(=O)NCCSC(=O)/C=C/C(C)C)C([*])=O
- H(+) (MNXM1; mnx:PROTON), H, charge 1, SMILES [H+]
- a 5-methylhexanoyl-[acp] (MNXM1133898; metacycM:4-Methylpentanoyl-ACP), C20H35N3O9PS*2, charge -1, SMILES [*]N[C@@H](COP(=O)([O-])OCC(C)(C)[C@@H](O)C(=O)NCCC(=O)NCCSC(=O)CCC(C)C)C([*])=O
- NAD(+) (MNXM8; chebi:57540), C21H26N7O14P2, charge -1, SMILES NC(=O)C1=CC=C[N+]([C@@H]2O[C@H](COP(=O)([O-])OP(=O)([O-])OC[C@H]3O[C@@H](N4C=NC5=C4N=CN=C5N)[C@H](O)[C@@H]3O)[C@@H](O)[C@H]2O)=C1

The same reaction in each source database:
- MetaCyc: a 5-methylhexanoyl-[acp] + NAD+ <= a (2E)-4-methylpent-2-enoyl-[acp] + NADH + H+

Names: enoyl-[acyl-carrier-protein] reductase (NADH)
EC numbers: 1.3.1.9 (enoyl-[acyl-carrier-protein] reductase (NADH))
Source identifiers: MetaCyc RXN-21678
MetaNetX MNXR193324
